MNXR168413: reaction in the MetaNetX namespace

Reaction: 2 oxidized [2Fe-2S]-[ferredoxin] + (3beta)-hydroxy-cholest-5-en-26-al + 2 H2O = 2 reduced [2Fe-2S]-[ferredoxin] + 26-hydroxycholesterol + O2
Not balanced or not checked.
Compounds:
- oxidized [2Fe-2S]-[ferredoxin] (MNXM1089881; rheaG:10000)
- (3beta)-hydroxy-cholest-5-en-26-al (MNXM145988; chebi:84145), C27H44O2, charge 0, SMILES CC(C=O)CCC[C@@H](C)[C@H]1CC[C@H]2[C@@H]3CC=C4C[C@@H](O)CC[C@]4(C)[C@H]3CC[C@]12C
- H2O (WATER; mnx:WATER), H2O, charge 0, SMILES [H]O[H]
- reduced [2Fe-2S]-[ferredoxin] (MNXM1089882; rheaG:10001)
- 26-hydroxycholesterol (MNXM1363871; chebi:17703), C27H46O2, charge 0, SMILES CC(CO)CCC[C@@H](C)[C@H]1CC[C@H]2[C@@H]3CC=C4C[C@@H](O)CC[C@]4(C)[C@H]3CC[C@]12C
- O2 (MNXM735438; chebi:15379), O2, charge 0, SMILES O=O

The same reaction in each source database:
- Rhea 43840: 26-hydroxycholesterol + 2 reduced [2Fe-2S]-[ferredoxin] + O2 + 2 H(+) = (3beta)-hydroxy-cholest-5-en-26-al + 2 oxidized [2Fe-2S]-[ferredoxin] + 2 H2O
